dexpanthenol
Homo sapiens, Comparative Toxicogenomics Database, MeSH C007288

Dexpanthenol results in increased expression of protein:
- HMOX1 (PMID 19397697)

Effects on cell and tissue processes:
- [sodium arsenite affects lipid metabolic process] which results in increased abundance of dexpanthenol, in Hep G2 Cells (PMID 38734222)
